Ligand: Sonic Hedgehog homolog (SHH)
Organism: Homo sapiens

Receptors in cell-cell communication lists:
1. PTCH 1/2 / SMO: listed by Kirouac 2010